MNXR101324: M8masn transport from ER to Golgi apparatus

Reaction: (alpha-D-mannosyl)8-beta-D-mannosyl-diacetylchitobiosyl-L-asparagine (protein) (MNXM6015) [side 1] = (alpha-D-mannosyl)8-beta-D-mannosyl-diacetylchitobiosyl-L-asparagine (protein) (MNXM6015) [side 2]
Mass and charge balanced. Transport between compartments.
Compounds:
- (alpha-D-mannosyl)8-beta-D-mannosyl-diacetylchitobiosyl-L-asparagine (protein) (MNXM6015; biggM:m8masn)

The same reaction in each source database:
- BiGG M8MASNterg (M8masn transport from ER to Golgi apparatus): (alpha-D-mannosyl)8-beta-D-mannosyl-diacetylchitobiosyl-L-asparagine (protein) [Golgi] = (alpha-D-mannosyl)8-beta-D-mannosyl-diacetylchitobiosyl-L-asparagine (protein) [endoplasmic reticulum]
